Pathway figure: Molecular chaperones in mammary cancer growth and breast tumor therapy
Paper: Molecular chaperones in mammary cancer growth and breast tumor therapy. Stuart K Calderwood, et al. J Cell Biochem. ;113(4):1096-1103. PMC3309170, Figure (2)

Caption: Elevated expression of mutated / overexpressed oncoproteins activates HSF1 and leads to elevated HSP expression in mammary carcinomata. HSP expression may also be activated through breast cancer signaling pathways altered in cancer, including the HER2/ PI-3-kinase pathway. The Hsp70 gene is repressed by p53 family proteins either through HSF1 or by direct effects on the HSP70 promoter and these effects are reversed in cells in which p53 proteins are inactivated.
